MNXR188423: Maltodextrin glucosidase (maltopentaose)

Reaction: alpha-maltopentaose + H2O = alpha-maltotetraose + D-glucose
Mass and charge balanced.
Compounds:
- alpha-maltopentaose (MNXM1104039; chebi:61952), C30H52O26, charge 0, SMILES OC[C@H]1O[C@H](O[C@H]2[C@H](O)[C@@H](O)[C@@H](O[C@H]3[C@H](O)[C@@H](O)[C@@H](O[C@H]4[C@H](O)[C@@H](O)[C@@H](O[C@H]5[C@H](O)[C@@H](O)[C@@H](O)O[C@@H]5CO)O[C@@H]4CO)O[C@@H]3CO)O[C@@H]2CO)[C@H](O)[C@@H](O)[C@@H]1O
- H2O (WATER; mnx:WATER), H2O, charge 0, SMILES [H]O[H]
- alpha-maltotetraose (MNXM1104617; chebi:61988), C24H42O21, charge 0, SMILES OC[C@H]1O[C@H](O[C@H]2[C@H](O)[C@@H](O)[C@@H](O[C@H]3[C@H](O)[C@@H](O)[C@@H](O[C@H]4[C@H](O)[C@@H](O)[C@@H](O)O[C@@H]4CO)O[C@@H]3CO)O[C@@H]2CO)[C@H](O)[C@@H](O)[C@@H]1O
- D-glucose (MNXM1364061; chebi:4167), C6H12O6, charge 0, SMILES OC[C@H]1OC(O)[C@H](O)[C@@H](O)[C@@H]1O
EC numbers: 3.2.1.20 (alpha-glucosidase); 3.2.1.74 (glucan 1,4-beta-glucosidase)

The same reaction in each source database:
- BiGG MLTG3 (Maltodextrin glucosidase (maltopentaose)): D-Glucose + Maltotetraose = H2O H2O + Maltopentaose
- BiGG RE0926E (Alpha-Amylase): D-Glucose + Maltotetraose = H2O H2O + Maltopentaose
- MetaCyc RXN-14281: maltopentaose + H2O => maltotetraose + D-glucopyranose
- ModelSEED rxn08934 (Maltodextrin glucosidase (maltopentaose); MLTG3): H2O + Maltopentaose = D-Glucose + Maltotetraose
- VMH MLTG3: Water + maltopentaose => D-glucose + Maltotetraose
- VMH RE0926E: Water + maltopentaose => D-glucose + Maltotetraose
